Slc22a21 (MGI:MGI:1929481)
GO-CAM causal activity model. Organism: Mus musculus.

Annotated activities:
- Slc22a21 has carnitine transmembrane transporter activity [PMID 12535646]
- Slc22a21 acts causally upstream of or within carnitine transport [PMID 11010964]
Other statements:
- Slc22a21 (located in peroxisome) [PMID 12535646]